Reaction: ATP + GGLHRKGSIINRKEEI <-> ADP + GGLHRKGpSIINRKEEI (SABIO-RK)

Saccharomyces cerevisiae: protein kinase C (EC 2.7.11.13), PKC1 (P24583). Source: Protein kinase C in yeast. Characteristics of the Saccharomyces cerevisiae PKC1 gene product (PMID 8207004).
  ATP + GGLHRKGSIINRKEEI => GGLHRKGpSIINRKEEI + ADP; cofactor Mg2+; recombinant; 30 °C; Km(GGLHRKGSIINRKEEI) 1.9e-06 M, concentration(ATP) 5e-05 M, concentration(Mg2+) 0.01 M